Left side:
- alpha-NAD(+) [α-NAD(1−)]: CHEBI:77017; formula C21H26N7O14P2, charge -1; SMILES NC(=O)c1ccc[n+]([C@H]2O[C@H](COP(=O)([O-])OP(=O)([O-])OC[C@H]3O[C@@H](n4cnc5c(N)ncnc54)[C@H](O)[C@@H]3O)[C@@H](O)[C@H]2O)c1
- H2O [water]: CHEBI:15377; formula H2O, charge 0; SMILES O
Right side:
- ADP-D-ribose [ADP-D-ribose(2−)]: CHEBI:57967; formula C15H21N5O14P2, charge -2; SMILES Nc1ncnc2c1ncn2[C@@H]1O[C@H](COP(=O)([O-])OP(=O)([O-])OC[C@H]2OC(O)[C@H](O)[C@@H]2O)[C@@H](O)[C@H]1O
- nicotinamide: CHEBI:17154; formula C6H6N2O, charge 0; SMILES NC(=O)c1cccnc1
- H(+) [hydron]: CHEBI:15378; formula H, charge 1; SMILES [H+]
Reaction SMILES (left to right): NC(=O)C1=CC=C[N+]([C@H]2O[C@H](COP(=O)([O-])OP(=O)([O-])OC[C@H]3O[C@@H](N4C=NC5=C4N=CN=C5N)[C@H](O)[C@@H]3O)[C@@H](O)[C@H]2O)=C1.[H]O[H]>>NC1=C2/N=C\N([C@@H]3O[C@H](COP(=O)([O-])OP(=O)([O-])OC[C@H]4OC(O)[C@H](O)[C@@H]4O)[C@@H](O)[C@H]3O)C2=NC=N1.NC(=O)C1=CC=CN=C1.[H+]
Status: approved, chemically balanced.

Enzymes curated in Swiss-Prot (22 proteins, 10 organisms):
- Archaeoglobus fulgidus (strain ATCC 49558 / DSM 4304 / JCM 9628 / NBRC 100126 / VC-16): AF_1521, ADP-ribose glycohydrolase AF_1521 (O28751; experimental; PMID:31599159)
- Homo sapiens (Human): MACROD2, ADP-ribose glycohydrolase MACROD2 (A1Z1Q3; experimental; PMID:31599159); ADPRH, ADP-ribosylhydrolase ARH1 (P54922; experimental; PMID:31599159); MACROD1, ADP-ribose glycohydrolase MACROD1 (Q9BQ69; experimental; PMID:31599159); ADPRS, ADP-ribosylhydrolase ARH3 (Q9NX46; experimental; PMID:31599159, PMID:34321462); OARD1, ADP-ribose glycohydrolase OARD1 (Q9Y530; experimental; PMID:31599159)
- Bos taurus (Bovine): OARD1, ADP-ribose glycohydrolase OARD1 (Q1LZ74; by similarity); MACROD1, ADP-ribose glycohydrolase MACROD1 (Q2KHU5; by similarity); ADPRH, ADP-ribosylhydrolase ARH1 (Q32KR8; by similarity); ADPRS, ADP-ribosylhydrolase ARH3 (Q3SYV9; by similarity)
- Danio rerio (Zebrafish) (Brachydanio rerio): adprs, ADP-ribosylhydrolase ARH3 (Q66HT8; by similarity)
- Gallus gallus (Chicken): ADPRS, ADP-ribosylhydrolase ARH3 (Q5ZI51; by similarity)
- Latimeria chalumnae (Coelacanth): adprs, ADP-ribosylhydrolase ARH3 (H3BCW1; by similarity)
- Mus musculus (Mouse): Adprh, ADP-ribosylhydrolase ARH1 (P54923; by similarity); Macrod2, ADP-ribose glycohydrolase MACROD2 (Q3UYG8; by similarity); Adprs, ADP-ribosylhydrolase ARH3 (Q8CG72; by similarity); Oard1, ADP-ribose glycohydrolase OARD1 (Q8R5F3; by similarity); Macrod1, ADP-ribose glycohydrolase MACROD1 (Q922B1; by similarity)
- Rattus norvegicus (Rat): Adprh, ADP-ribosylhydrolase ARH1 (Q02589; by similarity); Macrod1, ADP-ribose glycohydrolase MACROD1 (Q8K4G6; by similarity)
- Xenopus laevis (African clawed frog): macrod2, ADP-ribose glycohydrolase MACROD2 (Q6PAV8; by similarity)
- Xenopus tropicalis (Western clawed frog) (Silurana tropicalis): adprs, ADP-ribosylhydrolase ARH3 (Q28FQ6; by similarity)

Literature: PMID:34321462, PMID:31599159

These participants make up RHEA:68792: alpha-NAD(+) + H2O = ADP-D-ribose + nicotinamide + H(+)
